MNXR173635: 3-vinylbacteriochlorophyllide-a:ferredoxin oxidoreductase

Reaction: chlorophyllide a + a reduced ferredoxin [iron-sulfur] cluster = an oxidized ferredoxin [iron-sulfur] cluster + 3-Vinylbacteriochlorophyllide a
Not balanced or not checked.
Compounds:
- chlorophyllide a (MNXM1108183; chebi:16900), C35H34MgN4O5, charge 0, SMILES C=CC1=C2C=C3C(C)=C(CC)C4=[N+]3[Mg-2]35N2C(=C1C)C=C1[C@@H](C)[C@H](CCC(=O)O)C(=[N+]13)C1=C2C(=C(C)C(=C4)N25)C(=O)[C@@H]1C(=O)OC
- a reduced ferredoxin [iron-sulfur] cluster (MNXM169; metacycM:Reduced-ferredoxins), Fe2S2*8, charge 1, SMILES [*][*][Fe+2]1([*][*])[S-2][Fe+3]([*][*])([*][*])[S-2]1
- an oxidized ferredoxin [iron-sulfur] cluster (MNXM178; metacycM:Oxidized-ferredoxins), Fe2S2*8, charge 2, SMILES [*][*][Fe+3]1([*][*])[S-2][Fe+3]([*][*])([*][*])[S-2]1
- 3-Vinylbacteriochlorophyllide a (MNXM725997; keggC:C18152), C35H36MgN4O5, charge 0, SMILES C=CC1=C2/C=C3\N=C(/C=C4/C(C)=C5C(=O)[C@H](C(=O)OC)C6=C5N4[Mg]N2C(=C1C)/C=C1\N=C6[C@@H](CCC(=O)O)[C@@H]1C)C(CC)C3C

The same reaction in each source database:
- ModelSEED rxn15923 (3-vinylbacteriochlorophyllide-a:ferredoxin oxidoreductase; R09053): 2 H+ + Chlorophyllide + Reducedferredoxin = Oxidizedferredoxin + 3-Vinylbacteriochlorophyllide a
